ZC3HAV1L: innate immunity interactions
Curated in InnateDB. Organism: Homo sapiens.

- APP interacts with ZC3HAV1L (physical association). protein array, PMID 21832049
- RNF2 interacts with ZC3HAV1L (physical association). coimmunoprecipitation, epithelial cell, prostate gland, PMID 24457600; affinity chromatography technology, PMID 24457600
- ZC3HAV1L interacts with POLR2F (transcriptional regulation; ZC3HAV1L dna). chromatin immunoprecipitation assay, lymphocyte, Burkitt lymphoma cell line, PMID 23994473